Possible Homo sapiens genes, matched automatically to the figure's text: BID, XIAP, NOD1, NOD2, RIPK2, ATG16L1, TAB1, IRF3, MAVS, TBK1

Caption: Canonical and noncanonical signaling pathways of NOD1 and NOD2. A, B, NF‐κB and MAPK signaling pathways. NOD1 and NOD2 recognize bacterial PGN fragments, iE‐DAP and MDP, respectively. After ligand recognition, NODs undergo conformational changes and self‐oligomerization through homophilic CARD‐CARD interactions, allowing the recruitment and activation of the adaptor protein RIPK2. In an established protein complex, RIPK2 is polyubquitinated by TRAFs and cIAPs, allowing the recruitment of polyubiquitinated NEMO or TAK1 to the established protein complex. On one hand, NEMO triggers activation of the NF‐κB pathway by phosphorylation of IκB resulting in release NF‐κB transcription factor. The latter translocates to the nucleus where causes induction of pro‐inflammatory genes. On the other hand, TAK1 recruits TAB1/2/3 activating both NF‐κB and MAPK pathway (JNK, ERK, and p38). Activated MAPKs translocate to the nucleus and activate AP‐1 transcription factor resulting transcription of genes involved in inflammatory response. C, Apoptosis pathway. NODs have been reported to interact with the apoptotic pathway indirectly through IAP family of proteins (cIAP1, cIAP2, and XIAP) and proapoptotic protein Bid. D, Inflammasome activation. NODs associate with several other NLRs (NLRP1 and NLRP3) to form inflammasome protein complexes. After detection of their cognate ligand, NLRs interact with ASC protein and procaspase‐1, resulting in formation of inflammasomes. Once formed, inflammasomes activate procaspase‐1, which in turn proteolytically processes pro‐inflammatory cytokines IL‐1β and IL‐18. E, Autophagy. Activated NODs recruit the autophagy protein ATG16L1 to the cell membrane and facilitate the formation of autophagosome around invading bacteria. F, Antiviral response. Viral ssRNA activates NOD2, which translocates to the mitochondria and supposedly binds to MAVS. This promotes formation of a complex with TBK1 and IKKα, which enables activation of interferon regulatory factor (IRF) 3 resulting in production of IFN type I. ASC, apoptosis‐associated speck‐like protein containing caspase recruitment domain; CARD, caspase recruitment domain; cIAP, cellular inhibitor of apoptosis protein; ERK, extracellular signal‐regulated kinase; IAP, inhibitor of the apoptosis; iE‐DAP, d‐glutamyl‐meso‐diaminopimelic acid; IFN, interferon; IKK, IκB kinase; IκB, protein inhibitor of NF‐κB; IL, interleukin; JNK, c‐Jun N‐terminal kinase; NOD, nucleotide‐binding oligomerization domain; NF‐κB, nuclear factor κB; MAPK, mitogen‐associated protein kinase; MAVS, mitochondrial antiviral signaling; MDP, muramyl dipeptide; NEMO, nuclear factor κB essential modulator; NLRs, nucleotide‐binding oligomerization domain‐like receptors; PGN, peptidoglycan; RIPK2, receptor‐interacting serine/threonine‐protein kinase 2; TAB, transforming growth factor binding protein; TAK1, transforming growth factor β‐activated kinase 1; TBK1, TRAF‐associated nuclear factor‐κB activator–binding kinase 1; TRAFs, tumor necrosis factor receptor–associated factors; XIAP, X‐linked inhibitor of apoptosis protein [Color figure can be viewed at wileyonlinelibrary.com]
Paper: Harnessing the untapped potential of nucleotide‐binding oligomerization domain ligands for cancer immunotherapy. Sanja Nabergoj, et al. Med Res Rev. 2019 Sep;39(5):1447-1484. PMC6767550, F2
Pathway figure: Canonical and noncanonical signaling pathways of NOD1 and NOD2
